Fatty acid biosynthesis, elongation
KEGG module M00083
Class: Pathway modules > Lipid metabolism > Fatty acid metabolism

Reaction steps:
(1) Acetyl-[acyl-carrier protein] + Malonyl-[acyl-carrier protein] => Acetoacetyl-[acp]. Acetyl-[acyl-carrier protein] + Malonyl-[acyl-carrier protein] <=> Acetoacetyl-[acp] + CO2 + Acyl-carrier protein (R04355, EC 2.3.1.179, 2.3.1.41, 2.3.1.85); catalysed by 3-oxoacyl-[acyl-carrier-protein] synthase I (fabB, K00647), fatty acid synthase, animal type (FASN, K00665), fatty acid synthase subunit alpha, fungi type (FAS2, K00667), 3-oxoacyl-[acyl-carrier-protein] synthase II (fabF, OXSM, K09458), fatty acid synthase, bacteria type (fas, K11533). Genes: human FASN, OXSM; budding yeast FAS2, CEM1; Arabidopsis FAB1, AT2G04540, KASI; E. coli fabB, fabF.
(2) Acetoacetyl-[acp] => (3R)-3-Hydroxybutanoyl-[acyl-carrier protein]. (3R)-3-Hydroxybutanoyl-[acyl-carrier protein] + NADP+ <=> Acetoacetyl-[acp] + NADPH + H+ (R04533, EC 1.1.1.100, 2.3.1.85, 2.3.1.86); catalysed by 3-oxoacyl-[acyl-carrier protein] reductase (fabG, OAR1, K00059), fatty acid synthase, animal type (FASN, K00665), fatty acid synthase subunit alpha, fungi type (FAS2, K00667), fatty acid synthase, bacteria type (fas, K11533). Genes: human FASN; budding yeast OAR1, FAS2; Arabidopsis AT1G24360, AT3G03980, AT3G04000, AT4G13180, AT5G18210; E. coli fabG.
(3) (3R)-3-Hydroxybutanoyl-[acyl-carrier protein] => But-2-enoyl-[acyl-carrier protein]. (3R)-3-Hydroxybutanoyl-[acyl-carrier protein] <=> But-2-enoyl-[acyl-carrier protein] + H2O (R04428, EC 2.3.1.85, 2.3.1.86, 4.2.1.59); catalysed by fatty acid synthase, animal type (FASN, K00665), fatty acid synthase subunit beta, fungi type (FAS1, K00668), 3-hydroxyacyl-[acyl-carrier protein] dehydratase / trans-2-decenoyl-[acyl-carrier protein] isomerase (fabA, K01716), 3-hydroxyacyl-[acyl-carrier-protein] dehydratase (fabZ, K02372), fatty acid synthase, bacteria type (fas, K11533), UDP-3-O-[3-hydroxymyristoyl] N-acetylglucosamine deacetylase / 3-hydroxyacyl-[acyl-carrier-protein] dehydratase (lpxC-fabZ, K16363). Genes: human FASN; budding yeast FAS1; Arabidopsis AT2G22230, AT5G10160; E. coli fabA, fabZ.
(4) But-2-enoyl-[acyl-carrier protein] => Butyryl-[acp]. Butyryl-[acp] + NAD+ <=> But-2-enoyl-[acyl-carrier protein] + NADH + H+ (R04429, EC 1.3.1.9, 2.3.1.-); catalysed by enoyl-[acyl-carrier protein] reductase I (fabI, K00208), enoyl-[acyl-carrier protein] reductase / trans-2-enoyl-CoA reductase (NAD+) (fabV, ter, K00209), enoyl-[acyl-carrier protein] reductase II (fabK, K02371), fatty acid synthase, bacteria type (fas, K11533). Genes: Arabidopsis MOD1; E. coli fabI. Alternatively: Butyryl-[acp] + NADP+ <=> But-2-enoyl-[acyl-carrier protein] + NADPH + H+ (R04430, EC 1.3.1.10, 1.3.1.104, 1.3.1.39); catalysed by enoyl-[acyl-carrier protein] reductase I (fabI, K00208), fatty acid synthase, animal type (FASN, K00665), fatty acid synthase subunit beta, fungi type (FAS1, K00668), enoyl-[acyl-carrier protein] reductase III (fabL, K10780). Genes: human FASN; budding yeast FAS1; Arabidopsis MOD1; E. coli fabI.
(5) Butyryl-[acp] + Malonyl-[acyl-carrier protein] => 3-Oxohexanoyl-[acp]. Butyryl-[acp] + Malonyl-[acyl-carrier protein] <=> 3-Oxohexanoyl-[acp] + CO2 + Acyl-carrier protein (R04952, EC 2.3.1.179, 2.3.1.41, 2.3.1.85); catalysed by 3-oxoacyl-[acyl-carrier-protein] synthase I (fabB, K00647), fatty acid synthase, animal type (FASN, K00665), fatty acid synthase subunit alpha, fungi type (FAS2, K00667), 3-oxoacyl-[acyl-carrier-protein] synthase II (fabF, OXSM, K09458), fatty acid synthase, bacteria type (fas, K11533). Genes: human FASN, OXSM; budding yeast FAS2, CEM1; Arabidopsis FAB1, AT2G04540, KASI; E. coli fabB, fabF.
(6) 3-Oxohexanoyl-[acp] => (3R)-3-Hydroxyhexanoyl-[acyl-carrier protein]. (3R)-3-Hydroxyhexanoyl-[acyl-carrier protein] + NADP+ <=> 3-Oxohexanoyl-[acp] + NADPH + H+ (R04953, EC 1.1.1.100, 2.3.1.85, 2.3.1.86); catalysed by 3-oxoacyl-[acyl-carrier protein] reductase (fabG, OAR1, K00059), fatty acid synthase, animal type (FASN, K00665), fatty acid synthase subunit alpha, fungi type (FAS2, K00667), fatty acid synthase, bacteria type (fas, K11533). Genes: human FASN; budding yeast OAR1, FAS2; Arabidopsis AT1G24360, AT3G03980, AT3G04000, AT4G13180, AT5G18210; E. coli fabG.
(7) (3R)-3-Hydroxyhexanoyl-[acyl-carrier protein] => trans-Hex-2-enoyl-[acp]. (3R)-3-Hydroxyhexanoyl-[acyl-carrier protein] <=> trans-Hex-2-enoyl-[acp] + H2O (R04954, EC 2.3.1.85, 2.3.1.86, 4.2.1.59); catalysed by fatty acid synthase, animal type (FASN, K00665), fatty acid synthase subunit beta, fungi type (FAS1, K00668), 3-hydroxyacyl-[acyl-carrier protein] dehydratase / trans-2-decenoyl-[acyl-carrier protein] isomerase (fabA, K01716), 3-hydroxyacyl-[acyl-carrier-protein] dehydratase (fabZ, K02372), fatty acid synthase, bacteria type (fas, K11533), UDP-3-O-[3-hydroxymyristoyl] N-acetylglucosamine deacetylase / 3-hydroxyacyl-[acyl-carrier-protein] dehydratase (lpxC-fabZ, K16363). Genes: human FASN; budding yeast FAS1; Arabidopsis AT2G22230, AT5G10160; E. coli fabA, fabZ.
(8) trans-Hex-2-enoyl-[acp] => Hexanoyl-[acp]. Hexanoyl-[acp] + NAD+ <=> trans-Hex-2-enoyl-[acp] + NADH + H+ (R04955, EC 1.3.1.9, 2.3.1.-); catalysed by enoyl-[acyl-carrier protein] reductase I (fabI, K00208), enoyl-[acyl-carrier protein] reductase / trans-2-enoyl-CoA reductase (NAD+) (fabV, ter, K00209), enoyl-[acyl-carrier protein] reductase II (fabK, K02371), fatty acid synthase, bacteria type (fas, K11533). Genes: Arabidopsis MOD1; E. coli fabI. Alternatively: Hexanoyl-[acp] + NADP+ <=> trans-Hex-2-enoyl-[acp] + NADPH + H+ (R04956, EC 1.3.1.10, 1.3.1.104, 1.3.1.39); catalysed by enoyl-[acyl-carrier protein] reductase I (fabI, K00208), fatty acid synthase, animal type (FASN, K00665), fatty acid synthase subunit beta, fungi type (FAS1, K00668), enoyl-[acyl-carrier protein] reductase III (fabL, K10780). Genes: human FASN; budding yeast FAS1; Arabidopsis MOD1; E. coli fabI.
(9) Hexanoyl-[acp] + Malonyl-[acyl-carrier protein] => 3-Oxooctanoyl-[acp]. Hexanoyl-[acp] + Malonyl-[acyl-carrier protein] <=> 3-Oxooctanoyl-[acp] + CO2 + Acyl-carrier protein (R04957, EC 2.3.1.179, 2.3.1.41, 2.3.1.85); catalysed by 3-oxoacyl-[acyl-carrier-protein] synthase I (fabB, K00647), fatty acid synthase, animal type (FASN, K00665), fatty acid synthase subunit alpha, fungi type (FAS2, K00667), 3-oxoacyl-[acyl-carrier-protein] synthase II (fabF, OXSM, K09458), fatty acid synthase, bacteria type (fas, K11533). Genes: human FASN, OXSM; budding yeast FAS2, CEM1; Arabidopsis FAB1, AT2G04540, KASI; E. coli fabB, fabF.
(10) 3-Oxooctanoyl-[acp] => (3R)-3-Hydroxyoctanoyl-[acyl-carrier protein]. (3R)-3-Hydroxyoctanoyl-[acyl-carrier protein] + NADP+ <=> 3-Oxooctanoyl-[acp] + NADPH + H+ (R04536, EC 1.1.1.100, 2.3.1.85, 2.3.1.86); catalysed by 3-oxoacyl-[acyl-carrier protein] reductase (fabG, OAR1, K00059), fatty acid synthase, animal type (FASN, K00665), fatty acid synthase subunit alpha, fungi type (FAS2, K00667), fatty acid synthase, bacteria type (fas, K11533). Genes: human FASN; budding yeast OAR1, FAS2; Arabidopsis AT1G24360, AT3G03980, AT3G04000, AT4G13180, AT5G18210; E. coli fabG.
(11) (3R)-3-Hydroxyoctanoyl-[acyl-carrier protein] => trans-Oct-2-enoyl-[acp]. (3R)-3-Hydroxyoctanoyl-[acyl-carrier protein] <=> trans-Oct-2-enoyl-[acp] + H2O (R04537, EC 2.3.1.85, 2.3.1.86, 4.2.1.59); catalysed by fatty acid synthase, animal type (FASN, K00665), fatty acid synthase subunit beta, fungi type (FAS1, K00668), 3-hydroxyacyl-[acyl-carrier protein] dehydratase / trans-2-decenoyl-[acyl-carrier protein] isomerase (fabA, K01716), 3-hydroxyacyl-[acyl-carrier-protein] dehydratase (fabZ, K02372), fatty acid synthase, bacteria type (fas, K11533), UDP-3-O-[3-hydroxymyristoyl] N-acetylglucosamine deacetylase / 3-hydroxyacyl-[acyl-carrier-protein] dehydratase (lpxC-fabZ, K16363). Genes: human FASN; budding yeast FAS1; Arabidopsis AT2G22230, AT5G10160; E. coli fabA, fabZ.
(12) trans-Oct-2-enoyl-[acp] => Octanoyl-[acp]. Octanoyl-[acp] + NAD+ <=> trans-Oct-2-enoyl-[acp] + NADH + H+ (R04958, EC 1.3.1.9, 2.3.1.-); catalysed by enoyl-[acyl-carrier protein] reductase I (fabI, K00208), enoyl-[acyl-carrier protein] reductase / trans-2-enoyl-CoA reductase (NAD+) (fabV, ter, K00209), enoyl-[acyl-carrier protein] reductase II (fabK, K02371), fatty acid synthase, bacteria type (fas, K11533). Genes: Arabidopsis MOD1; E. coli fabI. Alternatively: Octanoyl-[acp] + NADP+ <=> trans-Oct-2-enoyl-[acp] + NADPH + H+ (R04959, EC 1.3.1.10, 1.3.1.104, 1.3.1.39); catalysed by enoyl-[acyl-carrier protein] reductase I (fabI, K00208), fatty acid synthase, animal type (FASN, K00665), fatty acid synthase subunit beta, fungi type (FAS1, K00668), enoyl-[acyl-carrier protein] reductase III (fabL, K10780). Genes: human FASN; budding yeast FAS1; Arabidopsis MOD1; E. coli fabI.
(13) Octanoyl-[acp] + Malonyl-[acyl-carrier protein] => 3-Oxodecanoyl-[acp]. Octanoyl-[acp] + Malonyl-[acyl-carrier protein] <=> 3-Oxodecanoyl-[acp] + CO2 + Acyl-carrier protein (R04960, EC 2.3.1.179, 2.3.1.41, 2.3.1.85); catalysed by 3-oxoacyl-[acyl-carrier-protein] synthase I (fabB, K00647), fatty acid synthase, animal type (FASN, K00665), fatty acid synthase subunit alpha, fungi type (FAS2, K00667), 3-oxoacyl-[acyl-carrier-protein] synthase II (fabF, OXSM, K09458), fatty acid synthase, bacteria type (fas, K11533). Genes: human FASN, OXSM; budding yeast FAS2, CEM1; Arabidopsis FAB1, AT2G04540, KASI; E. coli fabB, fabF.
(14) 3-Oxodecanoyl-[acp] => (3R)-3-Hydroxydecanoyl-[acyl-carrier protein]. (3R)-3-Hydroxydecanoyl-[acyl-carrier protein] + NADP+ <=> 3-Oxodecanoyl-[acp] + NADPH (R04534, EC 1.1.1.100, 2.3.1.85, 2.3.1.86); catalysed by 3-oxoacyl-[acyl-carrier protein] reductase (fabG, OAR1, K00059), fatty acid synthase, animal type (FASN, K00665), fatty acid synthase subunit alpha, fungi type (FAS2, K00667), fatty acid synthase, bacteria type (fas, K11533). Genes: human FASN; budding yeast OAR1, FAS2; Arabidopsis AT1G24360, AT3G03980, AT3G04000, AT4G13180, AT5G18210; E. coli fabG.
(15) (3R)-3-Hydroxydecanoyl-[acyl-carrier protein] => trans-Dec-2-enoyl-[acp]. (3R)-3-Hydroxydecanoyl-[acyl-carrier protein] <=> trans-Dec-2-enoyl-[acp] + H2O (R04535, EC 2.3.1.85, 2.3.1.86, 4.2.1.59); catalysed by fatty acid synthase, animal type (FASN, K00665), fatty acid synthase subunit beta, fungi type (FAS1, K00668), 3-hydroxyacyl-[acyl-carrier protein] dehydratase / trans-2-decenoyl-[acyl-carrier protein] isomerase (fabA, K01716), 3-hydroxyacyl-[acyl-carrier-protein] dehydratase (fabZ, K02372), fatty acid synthase, bacteria type (fas, K11533), UDP-3-O-[3-hydroxymyristoyl] N-acetylglucosamine deacetylase / 3-hydroxyacyl-[acyl-carrier-protein] dehydratase (lpxC-fabZ, K16363). Genes: human FASN; budding yeast FAS1; Arabidopsis AT2G22230, AT5G10160; E. coli fabA, fabZ.
(16) trans-Dec-2-enoyl-[acp] => Decanoyl-[acp]. Decanoyl-[acp] + NAD+ <=> trans-Dec-2-enoyl-[acp] + NADH + H+ (R04961, EC 1.3.1.9, 2.3.1.-); catalysed by enoyl-[acyl-carrier protein] reductase I (fabI, K00208), enoyl-[acyl-carrier protein] reductase / trans-2-enoyl-CoA reductase (NAD+) (fabV, ter, K00209), enoyl-[acyl-carrier protein] reductase II (fabK, K02371), fatty acid synthase, bacteria type (fas, K11533). Genes: Arabidopsis MOD1; E. coli fabI. Alternatively: Decanoyl-[acp] + NADP+ <=> trans-Dec-2-enoyl-[acp] + NADPH + H+ (R04962, EC 1.3.1.10, 1.3.1.104, 1.3.1.39); catalysed by enoyl-[acyl-carrier protein] reductase I (fabI, K00208), fatty acid synthase, animal type (FASN, K00665), fatty acid synthase subunit beta, fungi type (FAS1, K00668), enoyl-[acyl-carrier protein] reductase III (fabL, K10780). Genes: human FASN; budding yeast FAS1; Arabidopsis MOD1; E. coli fabI.
(17) Decanoyl-[acp] + Malonyl-[acyl-carrier protein] => 3-Oxododecanoyl-[acp]. Decanoyl-[acp] + Malonyl-[acyl-carrier protein] <=> 3-Oxododecanoyl-[acp] + CO2 + Acyl-carrier protein (R04963, EC 2.3.1.179, 2.3.1.41, 2.3.1.85); catalysed by 3-oxoacyl-[acyl-carrier-protein] synthase I (fabB, K00647), fatty acid synthase, animal type (FASN, K00665), fatty acid synthase subunit alpha, fungi type (FAS2, K00667), 3-oxoacyl-[acyl-carrier-protein] synthase II (fabF, OXSM, K09458), fatty acid synthase, bacteria type (fas, K11533). Genes: human FASN, OXSM; budding yeast FAS2, CEM1; Arabidopsis FAB1, AT2G04540, KASI; E. coli fabB, fabF.
(18) 3-Oxododecanoyl-[acp] => (3R)-3-Hydroxydodecanoyl-[acyl-carrier protein]. (3R)-3-Hydroxydodecanoyl-[acyl-carrier protein] + NADP+ <=> 3-Oxododecanoyl-[acp] + NADPH + H+ (R04964, EC 1.1.1.100, 2.3.1.85, 2.3.1.86); catalysed by 3-oxoacyl-[acyl-carrier protein] reductase (fabG, OAR1, K00059), fatty acid synthase, animal type (FASN, K00665), fatty acid synthase subunit alpha, fungi type (FAS2, K00667), fatty acid synthase, bacteria type (fas, K11533). Genes: human FASN; budding yeast OAR1, FAS2; Arabidopsis AT1G24360, AT3G03980, AT3G04000, AT4G13180, AT5G18210; E. coli fabG.
(19) (3R)-3-Hydroxydodecanoyl-[acyl-carrier protein] => trans-Dodec-2-enoyl-[acp]. (3R)-3-Hydroxydodecanoyl-[acyl-carrier protein] <=> trans-Dodec-2-enoyl-[acp] + H2O (R04965, EC 2.3.1.85, 2.3.1.86, 4.2.1.59); catalysed by fatty acid synthase, animal type (FASN, K00665), fatty acid synthase subunit beta, fungi type (FAS1, K00668), 3-hydroxyacyl-[acyl-carrier protein] dehydratase / trans-2-decenoyl-[acyl-carrier protein] isomerase (fabA, K01716), 3-hydroxyacyl-[acyl-carrier-protein] dehydratase (fabZ, K02372), fatty acid synthase, bacteria type (fas, K11533), UDP-3-O-[3-hydroxymyristoyl] N-acetylglucosamine deacetylase / 3-hydroxyacyl-[acyl-carrier-protein] dehydratase (lpxC-fabZ, K16363). Genes: human FASN; budding yeast FAS1; Arabidopsis AT2G22230, AT5G10160; E. coli fabA, fabZ.
(20) trans-Dodec-2-enoyl-[acp] => Dodecanoyl-[acyl-carrier protein]. Dodecanoyl-[acyl-carrier protein] + NAD+ <=> trans-Dodec-2-enoyl-[acp] + NADH + H+ (R04724, EC 1.3.1.9, 2.3.1.-); catalysed by enoyl-[acyl-carrier protein] reductase I (fabI, K00208), enoyl-[acyl-carrier protein] reductase / trans-2-enoyl-CoA reductase (NAD+) (fabV, ter, K00209), enoyl-[acyl-carrier protein] reductase II (fabK, K02371), fatty acid synthase, bacteria type (fas, K11533). Genes: Arabidopsis MOD1; E. coli fabI. Alternatively: Dodecanoyl-[acyl-carrier protein] + NADP+ <=> trans-Dodec-2-enoyl-[acp] + NADPH + H+ (R04725, EC 1.3.1.10, 1.3.1.104, 1.3.1.39); catalysed by enoyl-[acyl-carrier protein] reductase I (fabI, K00208), fatty acid synthase, animal type (FASN, K00665), fatty acid synthase subunit beta, fungi type (FAS1, K00668), enoyl-[acyl-carrier protein] reductase III (fabL, K10780). Genes: human FASN; budding yeast FAS1; Arabidopsis MOD1; E. coli fabI.
(21) Dodecanoyl-[acyl-carrier protein] + Malonyl-[acyl-carrier protein] => 3-Oxotetradecanoyl-[acp]. Dodecanoyl-[acyl-carrier protein] + Malonyl-[acyl-carrier protein] <=> 3-Oxotetradecanoyl-[acp] + CO2 + Acyl-carrier protein (R04726, EC 2.3.1.179, 2.3.1.41, 2.3.1.85); catalysed by 3-oxoacyl-[acyl-carrier-protein] synthase I (fabB, K00647), fatty acid synthase, animal type (FASN, K00665), fatty acid synthase subunit alpha, fungi type (FAS2, K00667), 3-oxoacyl-[acyl-carrier-protein] synthase II (fabF, OXSM, K09458), fatty acid synthase, bacteria type (fas, K11533). Genes: human FASN, OXSM; budding yeast FAS2, CEM1; Arabidopsis FAB1, AT2G04540, KASI; E. coli fabB, fabF.
(22) 3-Oxotetradecanoyl-[acp] => (3R)-3-Hydroxytetradecanoyl-[acyl-carrier protein]. (3R)-3-Hydroxytetradecanoyl-[acyl-carrier protein] + NADP+ <=> 3-Oxotetradecanoyl-[acp] + NADPH + H+ (R04566, EC 1.1.1.100, 2.3.1.85, 2.3.1.86); catalysed by 3-oxoacyl-[acyl-carrier protein] reductase (fabG, OAR1, K00059), fatty acid synthase, animal type (FASN, K00665), fatty acid synthase subunit alpha, fungi type (FAS2, K00667), fatty acid synthase, bacteria type (fas, K11533). Genes: human FASN; budding yeast OAR1, FAS2; Arabidopsis AT1G24360, AT3G03980, AT3G04000, AT4G13180, AT5G18210; E. coli fabG.
(23) (3R)-3-Hydroxytetradecanoyl-[acyl-carrier protein] => trans-Tetradec-2-enoyl-[acp]. (3R)-3-Hydroxytetradecanoyl-[acyl-carrier protein] <=> trans-Tetradec-2-enoyl-[acp] + H2O (R04568, EC 2.3.1.85, 2.3.1.86, 4.2.1.59); catalysed by fatty acid synthase, animal type (FASN, K00665), fatty acid synthase subunit beta, fungi type (FAS1, K00668), 3-hydroxyacyl-[acyl-carrier protein] dehydratase / trans-2-decenoyl-[acyl-carrier protein] isomerase (fabA, K01716), 3-hydroxyacyl-[acyl-carrier-protein] dehydratase (fabZ, K02372), fatty acid synthase, bacteria type (fas, K11533), UDP-3-O-[3-hydroxymyristoyl] N-acetylglucosamine deacetylase / 3-hydroxyacyl-[acyl-carrier-protein] dehydratase (lpxC-fabZ, K16363). Genes: human FASN; budding yeast FAS1; Arabidopsis AT2G22230, AT5G10160; E. coli fabA, fabZ.
(24) trans-Tetradec-2-enoyl-[acp] => Tetradecanoyl-[acp]. Tetradecanoyl-[acp] + NAD+ <=> trans-Tetradec-2-enoyl-[acp] + NADH + H+ (R04966, EC 1.3.1.9, 2.3.1.-); catalysed by enoyl-[acyl-carrier protein] reductase I (fabI, K00208), enoyl-[acyl-carrier protein] reductase / trans-2-enoyl-CoA reductase (NAD+) (fabV, ter, K00209), enoyl-[acyl-carrier protein] reductase II (fabK, K02371), fatty acid synthase, bacteria type (fas, K11533). Genes: Arabidopsis MOD1; E. coli fabI. Alternatively: Tetradecanoyl-[acp] + NADP+ <=> trans-Tetradec-2-enoyl-[acp] + NADPH + H+ (R04967, EC 1.3.1.10, 1.3.1.104, 1.3.1.39); catalysed by enoyl-[acyl-carrier protein] reductase I (fabI, K00208), fatty acid synthase, animal type (FASN, K00665), fatty acid synthase subunit beta, fungi type (FAS1, K00668), enoyl-[acyl-carrier protein] reductase III (fabL, K10780). Genes: human FASN; budding yeast FAS1; Arabidopsis MOD1; E. coli fabI.
(25) Tetradecanoyl-[acp] + Malonyl-[acyl-carrier protein] => 3-Oxohexadecanoyl-[acp]. Tetradecanoyl-[acp] + Malonyl-[acyl-carrier protein] <=> 3-Oxohexadecanoyl-[acp] + CO2 + Acyl-carrier protein (R04968, EC 2.3.1.179, 2.3.1.41, 2.3.1.85); catalysed by 3-oxoacyl-[acyl-carrier-protein] synthase I (fabB, K00647), fatty acid synthase, animal type (FASN, K00665), fatty acid synthase subunit alpha, fungi type (FAS2, K00667), 3-oxoacyl-[acyl-carrier-protein] synthase II (fabF, OXSM, K09458), fatty acid synthase, bacteria type (fas, K11533). Genes: human FASN, OXSM; budding yeast FAS2, CEM1; Arabidopsis FAB1, AT2G04540, KASI; E. coli fabB, fabF.
(26) 3-Oxohexadecanoyl-[acp] => (3R)-3-Hydroxypalmitoyl-[acyl-carrier protein]. (3R)-3-Hydroxypalmitoyl-[acyl-carrier protein] + NADP+ <=> 3-Oxohexadecanoyl-[acp] + NADPH + H+ (R04543, EC 1.1.1.100, 2.3.1.85, 2.3.1.86); catalysed by 3-oxoacyl-[acyl-carrier protein] reductase (fabG, OAR1, K00059), fatty acid synthase, animal type (FASN, K00665), fatty acid synthase subunit alpha, fungi type (FAS2, K00667), fatty acid synthase, bacteria type (fas, K11533). Genes: human FASN; budding yeast OAR1, FAS2; Arabidopsis AT1G24360, AT3G03980, AT3G04000, AT4G13180, AT5G18210; E. coli fabG.
(27) (3R)-3-Hydroxypalmitoyl-[acyl-carrier protein] => trans-Hexadec-2-enoyl-[acp]. (3R)-3-Hydroxypalmitoyl-[acyl-carrier protein] <=> trans-Hexadec-2-enoyl-[acp] + H2O (R04544, EC 2.3.1.85, 2.3.1.86, 4.2.1.59); catalysed by fatty acid synthase, animal type (FASN, K00665), fatty acid synthase subunit beta, fungi type (FAS1, K00668), 3-hydroxyacyl-[acyl-carrier protein] dehydratase / trans-2-decenoyl-[acyl-carrier protein] isomerase (fabA, K01716), 3-hydroxyacyl-[acyl-carrier-protein] dehydratase (fabZ, K02372), fatty acid synthase, bacteria type (fas, K11533), UDP-3-O-[3-hydroxymyristoyl] N-acetylglucosamine deacetylase / 3-hydroxyacyl-[acyl-carrier-protein] dehydratase (lpxC-fabZ, K16363). Genes: human FASN; budding yeast FAS1; Arabidopsis AT2G22230, AT5G10160; E. coli fabA, fabZ.
(28) trans-Hexadec-2-enoyl-[acp] => Hexadecanoyl-[acp]. Hexadecanoyl-[acp] + NAD+ <=> trans-Hexadec-2-enoyl-[acp] + NADH + H+ (R04969, EC 1.3.1.9, 2.3.1.-); catalysed by enoyl-[acyl-carrier protein] reductase I (fabI, K00208), enoyl-[acyl-carrier protein] reductase / trans-2-enoyl-CoA reductase (NAD+) (fabV, ter, K00209), enoyl-[acyl-carrier protein] reductase II (fabK, K02371), fatty acid synthase, bacteria type (fas, K11533). Genes: Arabidopsis MOD1; E. coli fabI. Alternatively: Hexadecanoyl-[acp] + NADP+ <=> trans-Hexadec-2-enoyl-[acp] + NADPH + H+ (R04970, EC 1.3.1.10, 1.3.1.104, 1.3.1.39); catalysed by enoyl-[acyl-carrier protein] reductase I (fabI, K00208), fatty acid synthase, animal type (FASN, K00665), fatty acid synthase subunit beta, fungi type (FAS1, K00668), enoyl-[acyl-carrier protein] reductase III (fabL, K10780). Genes: human FASN; budding yeast FAS1; Arabidopsis MOD1; E. coli fabI.

Required orthologs, block by block:
(1) fatty acid synthase, animal type (FASN, K00665) or [fatty acid synthase subunit alpha, fungi type (FAS2, K00667), then fatty acid synthase subunit beta, fungi type (FAS1, K00668)] or fatty acid synthase, bacteria type (fas, K11533) or [[3-oxoacyl-[acyl-carrier-protein] synthase I (fabB, K00647) or 3-oxoacyl-[acyl-carrier-protein] synthase II (fabF, OXSM, K09458)], then 3-oxoacyl-[acyl-carrier protein] reductase (fabG, OAR1, K00059), then [3-hydroxyacyl-[acyl-carrier-protein] dehydratase (fabZ, K02372) or 3-hydroxyacyl-[acyl-carrier protein] dehydratase / trans-2-decenoyl-[acyl-carrier protein] isomerase (fabA, K01716) or UDP-3-O-[3-hydroxymyristoyl] N-acetylglucosamine deacetylase / 3-hydroxyacyl-[acyl-carrier-protein] dehydratase (lpxC-fabZ, K16363)], then [enoyl-[acyl-carrier protein] reductase I (fabI, K00208) or enoyl-[acyl-carrier protein] reductase II (fabK, K02371) or enoyl-[acyl-carrier protein] reductase III (fabL, K10780) or enoyl-[acyl-carrier protein] reductase / trans-2-enoyl-CoA reductase (NAD+) (fabV, ter, K00209)]]

Logical definition:
K00665,(K00667 K00668),K11533,((K00647,K09458) K00059 (K02372,K01716,K16363) (K00208,K02371,K10780,K00209))

Organisms with the complete set:
  9034 genomes: Bacteria 7879, Animals 759, Fungi 187, Plants 179, Protists 30
  Including Homo sapiens (human), Mus musculus (house mouse), Drosophila melanogaster (fruit fly), Caenorhabditis elegans (nematode), Saccharomyces cerevisiae (budding yeast), Arabidopsis thaliana (thale cress), Escherichia coli K-12 MG1655, Bacillus subtilis subsp. subtilis 168

Pathways:
  Fatty acid biosynthesis (map00061)
  Metabolic pathways (map01100)
  Fatty acid metabolism (map01212)

Reaction modules:
  RM021  Fatty acid synthesis using malonyl-CoA
